Pathway figure: EGFR pathway (Biocarta) shown as an interacting network for samples with maximal (top) or minimal (bottom) PAL in colorectal cancer (left) vs normal colon (right)
Paper: Human blood serum can donor-specifically antagonize effects of EGFR-targeted drugs on squamous carcinoma cell growth. Dmitry Kamashev, et al. Heliyon. 2021 Mar;7(3):e06394. PMC7966997, F2
Candidate Homo sapiens genes, from OCR of the figure and alias matching: EGFR, EGF, PIK3CA, GRB2, SHC1, SOST, HRAS, PRKCA, STAT3, PRKCB, MAP2K4

Caption: EGFR pathway (Biocarta) shown as an interacting network for samples with maximal (top) or minimal (bottom) PAL in colorectal cancer (left) vs normal colon (right). Green/red arrows indicate activation/inhibition interactions, respectively. The color depth of transcript nodes reflects the extent of node activation (logarithms of the expression fold change for each node, the reference is the geometric average between expression levels in all samples in the respective groups). Visualized using Oncobox software.
